Pathway figure: Classification of protein acetylation
Paper: Targeting the acetylation signaling pathway in cancer therapy. Fabin Dang, et al. Semin Cancer Biol. ;85:209-218. PMC8423867, F2

Caption: According to protein substrates undergoing acetylation modification, protein acetylation can be classified into histone acetylation and non-histone acetylation. Based upon the amino acid being acetylated, it can be grouped into N-terminal acetylation and lysine acetylation.
